Gins3: innate immunity interactions
Curated in InnateDB. Organism: Mus musculus.

Gins3 interacts with Irf8 (physical association; Gins3 dna). chromatin immunoprecipitation array, macrophage, ascites, PMID 21731497